Organism: Uncinocarpus reesii (strain UAMH 1704) (Gymnoascus siglerae)

Member: Phosphatidylethanolamine N-methyltransferase, gene CHO2, UniProt C4JDF8, EC 2.1.1.17
  a 1,2-diacyl-sn-glycero-3-phosphoethanolamine + S-adenosyl-L-methionine = a 1,2-diacyl-sn-glycero-3-phospho-N-methylethanolamine + S-adenosyl-L-homocysteine + H(+) [RHEA:11164]
  Location: Endoplasmic reticulum membrane; Multi-pass membrane protein
  Function: Catalyzes the first step of the methylation pathway of phosphatidylcholine biosynthesis, the SAM-dependent methylation of phosphatidylethanolamine (PE) to phosphatidylmonomethylethanolamine (PMME).
  Evidence for the pathway: by sequence model

Pathway: phosphatidylcholine biosynthesis (phospholipid metabolism) in Uncinocarpus reesii (strain UAMH 1704) (Gymnoascus siglerae).
